Module: Thiamine biosynthesis, archaea, AIR (+ NAD+) => TMP/TPP
KEGG module M00896
Class: Pathway modules > Metabolism of cofactors and vitamins > Cofactor and vitamin metabolism

Reaction steps:
1. Glycine + NAD+ => ADP-5-ethyl-4-methylthiazole-2-carboxylate. NAD+ + Glycine + Hydrogen sulfide <=> Nicotinamide + ADP-5-ethyl-4-methylthiazole-2-carboxylate + 3 H2O (R12026, EC 2.4.2.59); catalysed by sulfide-dependent adenosine diphosphate thiazole synthase (thi4, K22699).
2. ADP-5-ethyl-4-methylthiazole-2-carboxylate => 2-(2-Carboxy-4-methylthiazol-5-yl)ethyl phosphate. ADP-5-ethyl-4-methylthiazole-2-carboxylate + H2O <=> 2-(2-Carboxy-4-methylthiazol-5-yl)ethyl phosphate + AMP (R10711).
3. New starting compound: Aminoimidazole ribotide => 4-Amino-2-methyl-5-(phosphooxymethyl)pyrimidine. Aminoimidazole ribotide + S-Adenosyl-L-methionine <=> 4-Amino-2-methyl-5-(phosphooxymethyl)pyrimidine + 5'-Deoxyadenosine + L-Methionine + Formate + CO (R03472, EC 4.1.99.17); catalysed by phosphomethylpyrimidine synthase (thiC, K03147). Genes: Arabidopsis THIC; E. coli thiC.
4. 4-Amino-2-methyl-5-(phosphooxymethyl)pyrimidine => 4-Amino-5-hydroxymethyl-2-methylpyrimidine diphosphate. ATP + 4-Amino-2-methyl-5-(phosphooxymethyl)pyrimidine <=> ADP + 4-Amino-5-hydroxymethyl-2-methylpyrimidine diphosphate (R04509, EC 2.7.4.7); catalysed by hydroxymethylpyrimidine/phosphomethylpyrimidine kinase (thiD, K00941), hydroxymethylpyrimidine kinase / phosphomethylpyrimidine kinase / thiamine-phosphate diphosphorylase (thiDN, K21219). Genes: E. coli thiD.
5. 4-Amino-5-hydroxymethyl-2-methylpyrimidine diphosphate + 2-(2-Carboxy-4-methylthiazol-5-yl)ethyl phosphate => Thiamin monophosphate. 4-Amino-5-hydroxymethyl-2-methylpyrimidine diphosphate + 2-(2-Carboxy-4-methylthiazol-5-yl)ethyl phosphate <=> Thiamin monophosphate + Diphosphate + CO2 (R10712, EC 2.5.1.3); catalysed by thiamine-phosphate pyrophosphorylase (thiE, K00788), hydroxymethylpyrimidine kinase / phosphomethylpyrimidine kinase / thiamine-phosphate diphosphorylase (thiDN, K21219), thiamine-phosphate diphosphorylase (thiN, K21220). Genes: E. coli thiE.
6. Thiamin monophosphate => Thiamin diphosphate. ATP + Thiamin monophosphate <=> ADP + Thiamin diphosphate (R00617, EC 2.7.4.16); catalysed by thiamine-monophosphate kinase (thiL, K00946). Genes: E. coli thiL.

Required orthologs, block by block:
1. sulfide-dependent adenosine diphosphate thiazole synthase (thi4, K22699)
2. phosphomethylpyrimidine synthase (thiC, K03147)
3. [hydroxymethylpyrimidine/phosphomethylpyrimidine kinase (thiD, K00941), then [thiamine-phosphate pyrophosphorylase (thiE, K00788) or thiamine-phosphate diphosphorylase (thiN, K21220)]] or hydroxymethylpyrimidine kinase / phosphomethylpyrimidine kinase / thiamine-phosphate diphosphorylase (thiDN, K21219)
4. thiamine-monophosphate kinase (thiL, K00946)

Logical definition:
K22699 K03147 ((K00941 (K00788,K21220)),K21219) K00946

Organisms with the complete set:
- 374 genomes: Archaea 298, Bacteria 65, Other 11
- Including Beijerinckiaceae bacterium RH AL1, Phenylobacterium montanum, Solidesulfovibrio magneticus, Solidesulfovibrio carbinolicus, Solidesulfovibrio sp. DCME, Megalodesulfovibrio gigas

Pathways:
- Thiamine metabolism (map00730)
- Metabolic pathways (map01100)
- Biosynthesis of cofactors (map01240)

References:
- Hayashi M et al. The Biosynthesis of the Thiazole Moiety of Thiamin in the Archaeon Halobacterium salinarum. J Nutr Sci Vitaminol (Tokyo) 61:270-4 (2015) doi:10.3177/jnsv.61.270
- Kijima Y et al. The Biosynthesis of the Pyrimidine Moiety of Thiamin in Halobacterium salinarum. J Nutr Sci Vitaminol (Tokyo) 62:130-3 (2016) doi:10.3177/jnsv.62.130
